Pax6-Six3 (Pax6-Six3 complex)
Signalling relations curated in SPIKE. Organism: Homo sapiens.

- Complex with members: PAX6, SIX3